Reaction: 1D-myo-inositol 1-phosphate (MNXM1364687) + Diacylglycerol (homo sapiens, C16:0, C18:0) cytosol (MNXM146143) = Pail hs 16 0 18 0 (MNXM147535) + H2O (WATER)
Not balanced or not checked.
Compounds:
- 1D-myo-inositol 1-phosphate (MNXM1364687; chebi:58433), C6H11O9P, charge -2, SMILES O=P([O-])([O-])O[C@@H]1[C@H](O)[C@H](O)[C@@H](O)[C@H](O)[C@H]1O
- Diacylglycerol (homo sapiens, C16:0, C18:0) cytosol (MNXM146143; biggM:dag_hs_16_0_18_0)
- Pail hs 16 0 18 0 (MNXM147535; biggM:pail_hs_16_0_18_0)
- H2O (WATER; mnx:WATER), H2O, charge 0, SMILES [H]O[H]

The same reaction in each source database:
- BiGG: H+ + 1D-myo-Inositol 1-phosphate + Diacylglycerol (homo sapiens, C16:0, C18:0) cytosol = H2O H2O + Pail hs 16 0 18 0[c]

Names: PIPLC 16 0 18 0

Source identifiers: BiGG PIPLC_16_0_18_0
MetaNetX MNXR102853
